2-chlorobenzoate degradation

Source: MetaCyc pathway diagram

Identifier: PWY-6221

Processes:
1. H+ + NADH + O2 + 2-chlorobenzoate => catechol + NAD+ + chloride + CO2
   catalysed by: 2-halobenzoate dioxygenase multicomponent enzyme system (CbdB, CbdA, CbdC)
